Organism: Homo sapiens
Source: scConnect, family

Members (19):
- GABRA1, GABRA2, GABRA3, GABRA4, GABRA5, GABRA6, GABRB1, GABRB2, GABRB3, GABRD, GABRE, GABRG1, GABRG2, GABRG3, GABRP, GABRQ, GABRR1, GABRR2, GABRR3

Category: GABAA receptors